# Hamayne
KEGG compound C12164
Also called: Bulbispermine

## Properties
Formula: C16H17NO4
Exact mass: 287.1158
Mol weight: 287.31

## Cross-references
CAS: 61948-11-6
PubChem: 14311
ChEBI: 31667
KNApSAcK: C00024370 C00024392
NIKKAJI: J690.536F
